chlorogenic acid degradation

Source: MetaCyc pathway diagram

Processes:
1. H2O + trans-5-O-caffeoyl-D-quinate => trans-caffeate + L-quinate + H+
   catalysed by: ChlE

Identifier: PWY-6781
